hypoxanthine phosphoribosyltransferase
EC 2.4.2.8
Class: Transferases > Glycosyltransferases > Pentosyltransferases
Systematic name: IMP:diphosphate phospho-D-ribosyltransferase
Also called: IMP pyrophosphorylase; transphosphoribosidase; hypoxanthine---guanine phosphoribosyltransferase; guanine phosphoribosyltransferase; GPRT; HPRT; guanosine 5'-phosphate pyrophosphorylase; IMP-GMP pyrophosphorylase; HGPRTase; 6-hydroxypurine phosphoribosyltransferase; 6-mercaptopurine phosphoribosyltransferase; GMP pyrophosphorylase; guanine-hypoxanthine phosphoribosyltransferase; guanosine phosphoribosyltransferase; guanylate pyrophosphorylase; guanylic pyrophosphorylase; inosinate pyrophosphorylase; inosine 5'-phosphate pyrophosphorylase; inosinic acid pyrophosphorylase; inosinic pyrophosphorylase; purine-6-thiol phosphoribosyltransferase

Reaction:
IMP + diphosphate = hypoxanthine + 5-phospho-alpha-D-ribose 1-diphosphate

Reactions in KEGG:
GMP + Diphosphate <=> Guanine + 5-Phospho-alpha-D-ribose 1-diphosphate (R01229)
Xanthosine 5'-phosphate + Diphosphate <=> Xanthine + 5-Phospho-alpha-D-ribose 1-diphosphate (R02142)
AMP + Diphosphate <=> Adenine + 5-Phospho-alpha-D-ribose 1-diphosphate (R00190)
6-Mercaptopurine + 5-Phospho-alpha-D-ribose 1-diphosphate <=> 6-Thioinosine-5'-monophosphate + Diphosphate (R08237)
6-Methylmercaptopurine + 5-Phospho-alpha-D-ribose 1-diphosphate <=> 6-Methylthiopurine 5'-monophosphate ribonucleotide + Diphosphate (R08238)
Thioguanine + 5-Phospho-alpha-D-ribose 1-diphosphate <=> 6-Thioguanosine monophosphate + Diphosphate (R08245)
IMP + Diphosphate <=> Hypoxanthine + 5-Phospho-alpha-D-ribose 1-diphosphate (R01132)

Substrates:
IMP; diphosphate

Products:
hypoxanthine; 5-phospho-alpha-D-ribose 1-diphosphate

Pathways:
Purine metabolism (map00230)
Drug metabolism - other enzymes (map00983)
Metabolic pathways (map01100)
Biosynthesis of secondary metabolites (map01110)

Comment:
Guanine and purine-6-thiol can replace hypoxanthine.

Orthologs:
hypoxanthine phosphoribosyltransferase (HPT1, K19836): budding yeast HPT1
hypoxanthine phosphoribosyltransferase (hprT, hpt, K00760): human HPRT1; Arabidopsis HGPT; E. coli hpt
bifunctional protein TilS/HprT (tilS-hprT, K15780)

History:
EC 2.4.2.8 created 1961, modified 1982

References:
Flaks JG. Nucleotide synthesis from 5-phosphoribosylpyrophosphate. Methods Enzymol 6:136-158 (1963)
KORNBERG A et al. Enzymatic synthesis of purine nucleotides. J Biol Chem 215:417-27 (1955) PMID:14392175
LUKENS LN and HERRINGTON KA. Enzymic formation of 6-mercaptopurine tibo tide. Biochim Biophys Acta 24:432-3 (1957) PMID:13436452
REMY CN et al. Biosynthesis of the purines.  VIII.  Enzymatic synthesis and utilization of alpha-5-phosphoribosylpyrophosphate. J Biol Chem 217:885-95 (1955) PMID:13271449
